SLC25A15
Organism: Homo sapiens
Identifier: Q9Y619
Protein name: Mitochondrial ornithine transporter 1

Regulation collected from pathway and interaction resources:
1. FOXP3 (Forkhead box protein P3) regulates transcription of SLC25A15 [HTRIdb; PMID 20554955]
2. hsa-miR-143 targets the mRNA of SLC25A15 [miRTarBase; PMID 31733095]
3. hsa-miR-221* targets the mRNA of SLC25A15 [miRTarBase; PMID 31733095]
4. hsa-miR-23a-3p targets the mRNA of SLC25A15 [miRTarBase; PMID 31733095]
5. hsa-miR-29a-3p targets the mRNA of SLC25A15 [miRTarBase; PMID 31733095]

Intercellular roles and location: intracellular, receptor, transmembrane